Protein: EEF1A1 (eukaryotic translation elongation factor 1 alpha 1)
Species: Homo sapiens
Database: PhosphoSitePlus regulatory sites
Protein type: Nucleolus; Translation; Translation elongation
UniProt: P68104

Modified sites with a known effect (12):
- S21 phosphorylation: GHVDSGKsTTTGHLI | domain GTP_EFTU | function: protein degradation; molecular association, regulation; ubiquitination | process: apoptosis, induced | protein binding: EEF1A2 (induced) | PMID 22378069
- K36 methylation: YKCGGIDkRTIEKFE | domain GTP_EFTU | process: translation, induced | PMID 28520920
- K55 dimethylation: EMGKGSFkYAWVLDK | domain GTP_EFTU | function: molecular association, regulation; enzymatic activity, induced | process: carcinogenesis, induced; cell motility, induced; cell growth, induced; apoptosis, inhibited; translation, induced | protein binding: L3MBTL iso4 (induced) | PMID 23583077; 30612740; 32347192
- K55 monomethylation: EMGKGSFkYAWVLDK | domain GTP_EFTU | function: molecular association, regulation | protein binding: L3MBTL iso4 (induced) | PMID 23583077
- K165 dimethylation: TEPPYSQkRYEEIVK | domain GTP_EFTU | function: molecular association, regulation | process: translation, altered | protein binding: L3MBTL iso4 (induced); EEF1D (disrupted); eEF1B (disrupted); EEF1G (disrupted) | PMID 23583077; 28108655
- K165 trimethylation: TEPPYSQkRYEEIVK | domain GTP_EFTU | function: molecular association, regulation | process: translation, altered | protein binding: EEF1D (disrupted); eEF1B (disrupted); EEF1G (disrupted) | PMID 28108655
- K165 monomethylation: TEPPYSQkRYEEIVK | domain GTP_EFTU | function: molecular association, regulation | process: translation, altered | protein binding: L3MBTL iso4 (induced); EEF1D (disrupted); eEF1B (disrupted); EEF1G (disrupted) | PMID 23583077; 28108655
- S300 phosphorylation: EMHHEALsEALPGDN | domain GTP_EFTU_D2 | function: molecular association, regulation | process: cell cycle regulation; translation, altered; carcinogenesis, altered; cell growth, altered | other binding: RNA (effect not reported) | note: inhibits aa-tRNA binding by eEF1A-1 | PMID 20832312
- S316 phosphorylation: GFNVKNVsVKDVRRG | domain GTP_EFTU_D2 | function: methylation | note: S316 phosphorylation inhibits K318 methylation | PMID 38199565
- K318 dimethylation: NVKNVSVkDVRRGNV | domain GTP_EFTU_D2 | function: molecular association, regulation | protein binding: L3MBTL iso4 (induced) | PMID 23583077
- S396 phosphorylation: DGPKFLKsGDAAIVD | domain GTP_EFTU_D3 | process: translation, inhibited | PMID 33354788
- K439 ubiquitylation: TVAVGVIkAVDKKAA | domain GTP_EFTU_D3 | function: protein degradation | process: carcinogenesis, inhibited; cell motility, inhibited; transcription, inhibited; signaling pathway regulation | note: regulates the eEF1A1/SP1/HGF signaling pathway | PMID 37973952
